Operon: ytkK to ytkL operon
Species: Bacillus subtilis 168
Database: SubtiWiki

Genes in order:
1. ytkK (BSU_29420): unknown
2. ytkL (BSU_29410): unknown

Sigma factor: sigB
